RHEA:21896: adenosylcobinamide-phosphate synthase

Enzyme classification: EC 6.3.1.10, adenosylcobinamide-phosphate synthase
Equation: (R)-1-aminopropan-2-yl phosphate + adenosylcob(III)yrate + ATP = adenosylcob(III)inamide phosphate + ADP + phosphate + H(+)
Participants:
- (R)-1-aminopropan-2-yl phosphate [(R)-1-ammoniopropan-2-yl phosphate(1−)]: CHEBI:58563; formula C3H9NO4P, charge -1; SMILES C[C@H](C[NH3+])OP(=O)([O-])[O-]
- adenosylcob(III)yrate [adenosylcobyrate]: CHEBI:58504; formula C55H76CoN15O11, charge 0; SMILES CC1=C2N3[C@H]([C@H](CC(N)=O)[C@@]2(C)CCC(=O)[O-])[C@]2(C)[N+]4=C(C(C)=C5[N+]6=C(C=C7[N+](=C1[C@@H](CCC(N)=O)C7(C)C)[Co-2]364C[C@H]1O[C@@H](n3cnc4c(N)ncnc43)[C@H](O)[C@@H]1O)[C@@H](CCC(N)=O)[C@]5(C)CC(N)=O)[C@@H](CCC(N)=O)[C@]2(C)CC(N)=O
- ATP [ATP(4−)]: CHEBI:30616; formula C10H12N5O13P3, charge -4; SMILES Nc1ncnc2c1ncn2[C@@H]1O[C@H](COP(=O)([O-])OP(=O)([O-])OP(=O)([O-])[O-])[C@@H](O)[C@H]1O
- adenosylcob(III)inamide phosphate [adenosylcobinamide phosphate(1−)]: CHEBI:58502; formula C58H83CoN16O14P, charge -1; SMILES CC1=C2N3[C@H]([C@H](CC(N)=O)[C@@]2(C)CCC(=O)NC[C@@H](C)OP(=O)([O-])[O-])[C@]2(C)[N+]4=C(C(C)=C5[N+]6=C(C=C7[N+](=C1[C@@H](CCC(N)=O)C7(C)C)[Co-2]364C[C@H]1O[C@@H](n3cnc4c(N)ncnc43)[C@H](O)[C@@H]1O)[C@@H](CCC(N)=O)[C@]5(C)CC(N)=O)[C@@H](CCC(N)=O)[C@]2(C)CC(N)=O
- ADP [ADP(3−)]: CHEBI:456216; formula C10H12N5O10P2, charge -3; SMILES Nc1ncnc2c1ncn2[C@@H]1O[C@H](COP(=O)([O-])OP(=O)([O-])[O-])[C@@H](O)[C@H]1O
- phosphate [hydrogenphosphate]: CHEBI:43474; formula HO4P, charge -2; SMILES O=P([O-])([O-])O
- H(+) [hydron]: CHEBI:15378; formula H, charge 1; SMILES [H+]
Reaction SMILES (left to right): C[C@H](C[NH3+])OP(=O)([O-])[O-].C/C1=C2/N3[C@H]([C@H](CC(N)=O)[C@@]2(C)CCC(=O)[O-])[C@]2(C)/[N+]4=C(C(/C)=C5\[N+]6=C(/C=C7\[N+](=C1[C@@H](CCC(N)=O)C7(C)C)[Co-2]364C[C@H]1O[C@@H](N3/C=N\C4=C3N=CN=C4N)[C@H](O)[C@@H]1O)[C@@H](CCC(N)=O)[C@]5(C)CC(N)=O)\[C@@H](CCC(N)=O)[C@]2(C)CC(N)=O.NC1=NC=NC2=C1N=CN2[C@@H]1O[C@H](COP(=O)([O-])OP(=O)([O-])OP(=O)([O-])[O-])[C@@H](O)[C@H]1O>>C/C1=C2/N3[C@H]([C@H](CC(N)=O)[C@@]2(C)CCC(=O)NC[C@@H](C)OP(=O)([O-])[O-])[C@]2(C)/[N+]4=C(C(/C)=C5\[N+]6=C(/C=C7\[N+](=C1[C@@H](CCC(N)=O)C7(C)C)[Co-2]364C[C@H]1O[C@@H](N3/C=N\C4=C3N=CN=C4N)[C@H](O)[C@@H]1O)[C@@H](CCC(N)=O)[C@]5(C)CC(N)=O)\[C@@H](CCC(N)=O)[C@]2(C)CC(N)=O.NC1=NC=NC2=C1N=CN2[C@@H]1O[C@H](COP(=O)([O-])OP(=O)([O-])[O-])[C@@H](O)[C@H]1O.O=P([O-])([O-])O.[H+]
Status: approved, chemically balanced.
Gene Ontology function: GO:0043757 adenosylcobinamide-phosphate synthase activity
Cross-references: MetaCyc RXN-6261; KEGG R06529

Literature: PMID:12195810, PMID:11939774
